MNXR187528: reaction in the MetaNetX namespace

Reaction: 2-oxoglutarate + O2 + an-iNisup1sup-ethyladenine-in-DNA = CO2 + succinate + DNA-Adenines + acetaldehyde
Mass and charge balanced.

The same reaction in each source database:
- ModelSEED rxn47584: O2 + 2-Oxoglutarate + an-iNisup1sup-ethyladenine-in-DNA = CO2 + Succinate + Acetaldehyde + DNA-Adenines
